Automatic matches of the figure's words to Homo sapiens gene names (unchecked): IRF6, ERVK-8, ERVK-10, ERVK-9, ERVK-21, ERVK-18, ERVK-25, ERVK-24, ERVK-19, IL6, IL18, IL13, IL1A, IL1B

Caption: Schematic representation of anti-virulence strategies covered under this review. 1. Targeting virulence factor: (a) Protease Inhibitors: Microbial protease plays an essential role in the progression of periodontal diseases and thus could be a potential therapeutic target. The therapeutic approach focused on Gingipain inhibitor (Kgp specific inhibitor A71561) can significantly decrease virulence. (b) LPS inhibition: Cell surface components like LPS could be targeted for treating periodontal diseases. α-Tocopherol reduces inflammatory cytokines while increasing antimicrobial peptides, and β-defensins, thereby counteracting the damaging effects of LPS, which play a vital role in the pathogenesis of periodontal diseases. (c) Inhibition of fimbrial assembly: Fimbriae are a major structural component of periodontal bacteria. Studies have shown that peptides originating from the conserved C-terminal of FimA and Mfa1 subunits prevent the fimbrial assembly of P. gingivalis and interfere with biofilm formation. (d) Targeting IL-1β as a potential therapy: It has been shown that the capsular polysaccharide upregulates the expression of IL 1-β by activating the JNK pathway in macrophages. Increased IL 1- β levels lead to inflammation and bone resorption, indicating a possible therapeutic strategy to combat this periodontal pathogen. (e) Toxin inhibition by receptor-based peptide: A. actinomycetemcomitans, associated with periodontal disease, produces leukotoxin (LtxA) during colonization in the host to escape the host immune response. LtxA is the critical virulence factor of A. actinomycetemcomitans, which kills leukocytes by recognizing cholesterol and the β2 strands of lymphocyte function-associated antigen-1 (LFA-1) integrin. Molecular inhibitors mimic the target to compete for toxin binding, thus neutralizing toxin binding activity. Small synthetic receptor-specific peptides can hinder LtxA-mediated cytotoxicity by binding to the β domain of transmembrane protein LFA-1. 2. Targeting quorum sensing signalling: QS is the most distributed and studied bacterial communication, which helps periodontal bacteria communicate with each other through signalling molecules and behaviour coordination. Various compounds can block quorum-sensing signals produced by periodontal pathogens, thus inhibiting the disease progression pathway
Paper: Advances in novel therapeutic approaches for periodontal diseases. Md Mahamudul Haque, et al. BMC Oral Health. 2022;22:492. PMC9664646, F3
Pathway figure: Advances in novel therapeutic approaches for periodontal diseases
